# Putative ribosomal RNA methyltransferase 2 (gene FTSJ2, UniProt Q9UI43, HMDBP09031, locus 7p22); also called Protein ftsJ homolog 2, rRNA (uridine-2'-O-)-methyltransferase

Organism: Homo sapiens
EC: 2.1.1.-
Location: Nucleus; nucleolus
General function: Involved in methyltransferase activity
Specific function: Probable methyltransferase.
Domains: FtsJ (PF01728)

## Reactions
S-Adenosylmethionine + rRNA = S-Adenosylhomocysteine + rRNA containing 2'-O-methyluridine (experimental data)

## Associated metabolites
S-Adenosylmethionine; S-Adenosylhomocysteine; 2'-O-Methyluridine

## Gene Ontology
Biological process: cell proliferation
Cellular component: nucleolus; mitochondrion
Function: catalytic activity; binding; transferase activity, transferring one-carbon groups; transferase activity; nucleic acid binding; methyltransferase activity
Molecular function: rRNA (uridine-2'-O-)-methyltransferase activity
Process: methylation; metabolic process; cellular metabolic process; rrna methylation; rrna modification; rrna processing; rrna metabolic process; one-carbon metabolic process; ncrna metabolic process; rna metabolic process; cellular macromolecule metabolic process; macromolecule metabolic process

## References
PMID 15489334, PMID 11827451